conversion of succinate to propanoate

3 reactions in ModelSEED biochemistry, ordered through shared intermediates.

1. (R)-Methylmalonyl-CoA CoA-carbonylmutase (rxn00602): L-methylmalonyl-CoA <=> Succinyl-CoA. EC 5.4.99.2; dG'0 -1.8 +/- 0.1 kcal/mol (openTECR)
2. RXN0-268.c (rxn09174): Succinate + Propionyl-CoA <=> Succinyl-CoA + Propionate. EC 2.8.3.-
3. methylmalonyl-CoA carboxy-lyase (rxn15539): H+ + L-methylmalonyl-CoA => CO2 + Propionyl-CoA. EC 4.1.1.41, 4.1.1.9, 4.1.1.M5

Classes: Carboxylate Degradation; Degradation/Utilization/Assimilation